Prpf19 (MGI:MGI:106247)
GO-CAM causal activity model. Organism: Mus musculus.

Annotated activities:
- Prpf19 acts causally upstream of or within lipid biosynthetic process [PMID 17118936]
- Prpf19 acts causally upstream of or within negative regulation of neuron differentiation [PMID 16352598]
- Prpf19 acts causally upstream of or within positive regulation of neuron differentiation [PMID 16352598]
- Prpf19 acts causally upstream of or within positive regulation of mRNA splicing, via spliceosome [PMID 18480465]
- Prpf19 acts causally upstream of or within protein polyubiquitination [GO_REF:0000008]
- Prpf19 acts causally upstream of or within positive regulation of astrocyte differentiation [PMID 16352598]
- Prpf19 acts causally upstream of or within inner cell mass cell proliferation [PMID 17283042]
- Prpf19 has protein binding; input Ppia [PMID 16352598]
- Prpf19 has ubiquitin protein ligase activity [GO_REF:0000008]
- Prpf19 has ubiquitin-ubiquitin ligase activity [GO_REF:0000008]
Other statements:
- Prpf19 (located in cytoplasm) [GO_REF:0000008]
- Prpf19 (located in cytoplasm) [PMID 16352598]
- Prpf19 (located in lipid droplet) [PMID 17118936]
- Prpf19 (located in nucleus) [GO_REF:0000008]
- Prpf19 (located in nucleus) [PMID 16352598]
- Prpf19 (part of not spliceosomal complex) [PMID 16352598]
- Prpf19 (part of spliceosomal complex) [PMID 16352598]